# PEBP1, phosphatidylethanolamine binding protein 1 (Macaca mulatta)

Lipid-related gene in the LIPID MAPS Proteome Database (LMP014511). Gene ID 694697. UniProt F5CI18.

Alternate names: phosphatidylethanolamine-binding protein 1;
Map Location: chromosome:11
GO function: poly(A) RNA binding (IEA)
GO component: extracellular vesicular exosome (IEA); nucleus (IEA)
Domains: Phosphatidylethanolamine-binding protein PEBP; Phosphatidylethanolamine-binding, conserved site